MNXR129980: reaction in the MetaNetX namespace

Reaction: glycylglycine (MNXM727715) + L-phenylalanine (MNXM741664) = Phe-Gly-Gly (MNXM729977) + H2O (WATER)
Mass and charge balanced.
Compounds:
- glycylglycine (MNXM727715; chebi:356445), C4H8N2O3, charge 0, SMILES [NH3+]CC(=O)NCC(=O)[O-]
- L-phenylalanine (MNXM741664; chebi:58095), C9H11NO2, charge 0, SMILES [NH3+][C@@H](CC1=CC=CC=C1)C(=O)[O-]
- Phe-Gly-Gly (MNXM729977; chebi:74714), C13H17N3O4, charge 0, SMILES N[C@@H](CC1=CC=CC=C1)C(=O)NCC(=O)NCC(=O)O
- H2O (WATER; mnx:WATER), H2O, charge 0, SMILES [H]O[H]
EC numbers: 3.4.11

The same reaction in each source database:
- SABIO-RK 10722: H2O + Phe-Gly-Gly = Phenylalanine + Gly-Gly
